Possible Homo sapiens genes, matched automatically to the figure's text: NR3C1, FKBP4, LCAT, APOA2, EGFR, STUB1, AHSA1, LPA, CDC37, HSP90AA1, HBEGF, PLCG1, APOC3, NONO, APOB, EP300, CAT, CD40LG, IL1A, IL1R1, SIRT1, STAT3, GLRX2, CCS, SOD3, TNFRSF6B, GSS, IL1B
Possible Mus musculus genes, matched automatically to the figure's text: Nr3c1, Fkbp4, Lcat, Apoa2, Egfr, Stub1, Ahsa1, rs, oh, Cdc37, Hsp90aa1, Apoa1, Hbegf, Plcg1, Apoc3, Nono, Apob, Ep300, Cat, Cd40lg, Il1a, Il1r1, Sirt1, Stat3, Glrx2, Ccs, Sod3, Mp, Gss, H20

Caption: The possible mechanism for the functional role of ApoAI MP in the prevention of PD progression. (A), the interactions among ApoAI, inflammatory cytokines and antioxidants. (B), the possible pathway for the functional role of ApoAI MP. ROS and RNS produced by lipid peroxidation and inflammatory situation. ROS are grouped as oxygen-free radicals and RNS are grouped as nitrogen-free radicals, including hydroxyl radical (·OH), superoxide (O2·−), peroxyl radicals (RO2·), sulfonyl radicals (ROS·), thiyl radicals (RS·), single oxygen (O2•), hydrogen peroxide (H2O2), hydrogen peroxide and hydroperoxides (ROOH), ozone (O3), hypochloride (HOCl), nitric oxide (NO·), peroxynitrite (ONOO−), peroxynitrous acid (ONOOH), nitronium (NO2+), dinitrogen dioxide (N2O2), and related nitrogen oxides (N2O3 etc.).
Paper: Apolipoprotein A-I mimetic peptides (ApoAI MP) improve oxidative stress and inflammatory responses in Parkinson’s disease mice. Hongfang Jiang, et al. Front Pharmacol. 2022;13:966232. PMC9437339, F9
Pathway figure: Apolipoprotein A-I mimetic peptides (ApoAI MP) improve oxidative stress and inflammatory responses in Parkinson’s disease mice
